ACC1, acetyl-CoA carboxylase 1 (Arabidopsis thaliana)
=====================================================

Lipid-related gene in the LIPID MAPS Proteome Database (LMP009753). Gene ID 840521. UniProt Q38970.

Synonyms: acetyl-CoA carboxylase 1; AT-ACC1; EMB22; EMBRYO DEFECTIVE 22; GK; GURKE; PAS3; PASTICCINO 3
EC Number: 6.4.1.2
Summary: Encodes acetyl-CoA carboxylase. Mutant displays uncoordinated cell divisions which are enhanced by cytokinins. Mutant also has aberrant organization of the apical region in the embryo and abnormal root and shoot development. Essential for very long chain fatty acid elongation.
Catalytic Activity: ATP + acetyl-CoA + HCO(3)(-) = ADP + phosphate + malonyl-CoA.
Catalytic Activity: ATP + biotin-[carboxyl-carrier-protein] + CO(2) = ADP + phosphate + carboxy-biotin-[carboxyl-carrier- protein].
Cofactor: Name=Mg(2+); Xref=ChEBI:CHEBI:18420; Evidence={ECO:0000250}; Name=Mn(2+); Xref=ChEBI:CHEBI:29035; Evidence={ECO:0000250}; Note=Binds 2 magnesium or manganese ions per subunit. {ECO:0000250};
Cofactor: Name=biotin; Xref=ChEBI:CHEBI:57586; Evidence={ECO:0000250}; Note=Biotin. {ECO:0000250};
Disruption Phenotype: Embryo lethal with an arrest in development at the late globular stage in acc1-1 and acc1-2 null allele mutants. In the leaky pas3 and gk alleles, defect in embryo development, very short and thick hypocotyl and misshaped cotyledons that do not expand. Abnormal root development, abnormal fused leaves and compact rosettes with multiple shoots. Uncoordinated cell divisions in the apical region. Reduced levels of very long chain fatty acids in seeds. {ECO:0000269 PubMed:12943542, ECO:0000269 PubMed:15088065, ECO:0000269 PubMed:15509834, ECO:0000269 PubMed:9011083, ECO:0000269 PubMed:9449673}.
Function: Multifunctional enzyme that catalyzes the carboxylation of acetyl-CoA, forming malonyl-CoA, which is used in the plastid for fatty acid synthesis and in the cytosol in various biosynthetic pathways including fatty acid elongation. Required for very long chain fatty acids elongation. Necessary for embryo and plant development. Plays a central function in embryo morphogenesis, especially in apical meristem development. Involved in cell proliferation and tissue patterning. May act as a repressor of cytokinin response. {ECO:0000269 PubMed:12943542, ECO:0000269 PubMed:15088065, ECO:0000269 PubMed:15509834, ECO:0000269 PubMed:20145257, ECO:0000269 PubMed:9008389, ECO:0000269 PubMed:9449673}.
Pathway: Lipid metabolism; malonyl-CoA biosynthesis; malonyl-CoA from acetyl-CoA: step 1/1.
Similarity: Contains 1 ATP-grasp domain. {ECO:0000255 PROSITE- ProRule:PRU00409}.
Similarity: Contains 1 biotin carboxylation domain. {ECO:0000305}.
Similarity: Contains 1 biotinyl-binding domain. {ECO:0000255 PROSITE-ProRule:PRU01066, ECO:0000305}.
Similarity: Contains 1 carboxyltransferase domain. {ECO:0000305}.
Subcellular Location: Cytoplasm, cytosol {ECO:0000305}.
Subunit: Homodimer. {ECO:0000305}.
Tissue Specificity: Expressed in roots, trichomes, epidermal leaf cells, siliques, petals, anthers, and seeds. {ECO:0000269 PubMed:12376641, ECO:0000269 PubMed:12943542, ECO:0000269 PubMed:7551584, ECO:0000269 PubMed:7915036}.
KEGG pathways: Fatty acid biosynthesis; Pyruvate metabolism
Reactome pathways: Biotin transport and metabolism
GO function: ATP binding (IEA); acetyl-CoA carboxylase activity (ISS); biotin carboxylase activity (IEA); metal ion binding (IEA)
GO process: embryo development ending in seed dormancy (IMP); fatty acid elongation (IMP); malonyl-CoA biosynthetic process (IEA); meristem structural organization (IMP); primary shoot apical meristem specification (IMP); response to cytokinin (IMP); root development (IMP); shoot system development (IMP)
GO component: cytoplasm (IEA); plasma membrane (IDA)
Domains: ATP-grasp fold; ATP-grasp fold, subdomain 1; ATP-grasp fold, subdomain 2; Acetyl-CoA carboxylase, central domain; Acetyl-coenzyme A carboxyltransferase, C-terminal; Acetyl-coenzyme A carboxyltransferase, N-terminal; Biotin carboxylase, C-terminal; Biotin carboxylation domain; Biotin-binding site; Biotin/lipoyl attachment; Carbamoyl-phosphate synthase, large subunit, N-terminal; Carbamoyl-phosphate synthetase large subunit-like, ATP-binding domain; Carboxyl transferase; ClpP/crotonase-like domain; Pre-ATP-grasp domain; Rudiment single hybrid motif; Single hybrid motif